Organism: Homo sapiens
Category: Metabolic

Proteins:
Cytochrome P450 3A4 (CYP3A4, P08684)

Compounds and other labels in the diagram:
Liver

Summary:
Metabolites of Benorilate are predicted with biotransformer.

References:
PMID 35536252

Pathway: Benorilate Predicted Metabolism Pathway new (PW175979)